Nortriptyline
Rattus norvegicus, Comparative Toxicogenomics Database, MeSH D009661

Effects on cell and tissue processes:
- Nortriptyline results in increased positive regulation of succinate dehydrogenase activity, in Prefrontal Cortex (PMID 20347017)
- Nortriptyline results in increased positive regulation of succinate dehydrogenase activity, in Hippocampus (PMID 20347017)
- Nortriptyline results in increased positive regulation of succinate dehydrogenase activity, in Cerebral Cortex (PMID 20347017)
